PLDALPHA3, phospholipase D alpha 3 (Arabidopsis thaliana)

Lipid-related gene in the LIPID MAPS Proteome Database (LMP010881). Gene ID 832609. UniProt P58766.

Synonyms: F18G18.110; F18G18_110; phospholipase D alpha 3; PLDALPHA3
Alternate names: phospholipase D alpha 3
EC Number: 3.1.4.4
Catalytic Activity: A phosphatidylcholine + H(2)O = choline + a phosphatidate.
Cofactor: Name=Ca(2+); Xref=ChEBI:CHEBI:29108; Evidence={ECO:0000250};
Function: Hydrolyzes glycerol-phospholipids at the terminal phosphodiesteric bond.
Induction: Regulated by the transcription factors NAC045 and NAC086. {ECO:0000269 PubMed:25081480}.
Similarity: Belongs to the phospholipase D family. C2-PLD subfamily. {ECO:0000305}.
Similarity: Contains 1 C2 domain. {ECO:0000305}.
Similarity: Contains 2 PLD phosphodiesterase domains. {ECO:0000255 PROSITE-ProRule:PRU00153}.
Subcellular Location: Cytoplasm {ECO:0000250}. Membrane {ECO:0000250}; Peripheral membrane protein {ECO:0000250}.
Tissue Specificity: Expressed in the sieve elements. {ECO:0000269 PubMed:25081480}.
KEGG pathways: Endocytosis; Ether lipid metabolism; Glycerophospholipid metabolism
Reactome pathways: Synthesis of PG
GO function: calcium ion binding (IEA); N-acylphosphatidylethanolamine-specific phospholipase D activity (IEA); phospholipase D activity (IDA)
GO process: membrane lipid catabolic process (IMP); phosphatidylcholine metabolic process (IEA); response to abscisic acid (IMP); response to salt stress (IMP); response to water deprivation (IMP)
GO component: cytoplasm (IEA); membrane (IEA)
Domains: C2 domain; Phospholipase D family; Phospholipase D, C-terminal; Phospholipase D, plant; Phospholipase D/Transphosphatidylase